Deposition of energy leading to occurrence of cataracts (part 2 of 2)
MIE#1686→ KE#2081: Deposition of Energy → Modified Proteins | Low There are a number of studies to support a dose response between energy deposition and protein modification, but no time response data. Evidence suggests that in vitro and in vivo model exposure to higher (>2 Gy) doses and long UV exposures can initiate protein modification.
MIE#1686→ KE#1392: Deposition of Energy → Oxidative Stress | High There is a large body of evidence supporting a time and dose relationship from the deposition of energy to oxidative stress. Various studies using in vitro and in vivo rat, mice, rabbit, squirrel, bovine and human models provided evidence for this KER. A wide range of stressors were applied, including UV light (UV-B and UV-A) and ionizing radiation (gamma rays, X-rays, protons, photons, neutrons, and heavy ions). A dose-dependent increase in oxidative stress was observed in studies that examined a range of ionizing radiation doses (0-10 Gy).
KE#1392→ KE#1634: Oxidative Stress →Increase Oxidative DNA Damage | Low There is very limited evidence supporting time and dose concordance for this KER. In vivo rodent studies informed a dose concordance following O2 exposure as a stressor and a time concordance following 11 Gy X-rays.
KE#1392→ KE#1635: Oxidative Stress → Increase, DNA Strand Breaks | Moderate There is evidence supporting the dose and incidence concordance of this relationship. There is limited evidence to support a time concordance. A limited variety of stressors are used as evidence supporting this KER. Most studies informing this relationship come from in vitro human models.
KE#1392→ KE#2081: Oxidative Stress → Modified Proteins | Low Limited evidence supports dose and incidence concordance for this relationship. No evidence found supporting time concordance. Stressor types are limited to UVA radiation or H2O2 exposure.
KE#1634→ KE#155: Increase, Oxidative DNA Damage → Inadequate DNA Repair | Moderate There is limited available data from eye lens models to support this relationship This KER has been assessed as part of other AOPs, as described in the overall assessment of AOP #296.
KE#1635→ KE#155: Increase DNA strand breaks → Inadequate DNA repair | Moderate There is limited available data from eye lens models to support this relationship. This KER has been assessed as part of other AOPs, as described in the overall assessment of AOP #272.
KE#155→ KE#185: Inadequate DNA Repair → Increase, Mutations | Moderate This KER has been assessed as part of other AOPs, as described in the overall assessment of AOP #272. However, there was no available data from eye lens models to support this relationship.
KE#155→ KE#1636: Inadequate DNA Repair → Increase, Chromosomal Aberrations | Moderate This KER has been assessed as part of other AOPs, as described in the overall assessment of AOP #296. However, there was no available data from eye lens models to support this relationship.
MIE#1686→ KE#1634: Deposition of energy → Increase oxidative DNA damage | Low There is limited evidence to support this KER. No incidence concordance evidence is available. Low variety of stressors (X-rays and UVB) inform this relationship. In vitro human lens epithelial cells exposed to X-rays or UVB lead to a dose concordant increase in oxidative DNA damage. In vivo mice models exposed to X-rays showed a time concordant increase in oxidative DNA damage.
MIE#1686→ KE#1636: Deposition of energy → Increase chromosomal aberrations | High There is a high level of empirical evidence to support this KER. Various studies demonstrate dose and time concordance between the deposition of energy and increased frequency of chromosomal aberrations. The evidence collected to support this relationship was gathered from various in vitro and in vivo studies. Various stressors were applied, including X-rays, gamma rays, and heavy ions. Chromosomal aberrations were detected as early as 30 minutes post-irradiation.
MIE#1686→ KE#870: Deposition of Energy → Increase, Cell Proliferation | High There is high evidence to support dose and time concordance between energy deposition and cell proliferation, but no evidence for incidence concordance. Various in vivo and in vitro studies on rodents, rabbits, or human models inform this relationship. A variety of stressor types such as gamma rays, UV, or X-rays were used as evidence for this KER.
MIE#1686→ KE#2083: Deposition of Energy → Cataracts | High There is high evidence to support dose and time concordance between energy deposition and cataract development. Various in vivo and in vitro studies and a variety of stressor types inform this relationship.
KE#2081→ KE#2083: Modified Proteins → Cataracts | Low There is a small pool of evidence to support the time and incidence concordance between modified proteins and cataracts. Limited in vivo rodent studies and stressor types (gamma rays, X-rays) provide support for incidence and time concordance.
KE#155→ KE#2083: Inadequate DNA Repair → Cataracts | Low There is a low amount of empirical evidence to support the relationship. The only available studies involve mice genetically predisposed towards inadequate DNA repair. Time concordance is supported by the in vivo studies, but no evidence is available for dose and incidence concordance. Mice irradiated with X-rays show cataract development 1-3 weeks sooner than wild type animals.
KE#1392→ KE#2083: Oxidative stress → Cataracts | Low There is a limited amount of empirical support for this KER. No available studies support incidence concordance. Dose and time concordance are supported by a low amount of empirical evidence from in vitro and in vivo studies exposed to gamma rays or H2O2.
KE#870→ KE#2083: Cell Proliferation → Cataracts | Low There is no confident empirical evidence to accurately demonstrate a dependant relationship between the two events. Limited studies support time and dose concordance using relevant stressors and models.
KE#1634→ KE#1635: Increase, Oxidative DNA Damage → Increase, DNA Strand Breaks | Moderate This KER has been assessed as part of other AOPs, as described in the overall assessment of AOP #296. However, there was no available data from eye lens models to support this relationship.
KE#1636 → KE#870: Increase, chromosomal aberrations → Increase, Cell Proliferation | Moderate This KER has been assessed as part of other AOPs, as described in the overall assessment of AOP #272. However, there was no available data from eye lens models to support this relationship.
KE#185 → KE#870: Increase, Mutations → Increase, Cell Proliferation | Moderate This KER has been assessed as part of other AOPs, as described in the overall assessment of AOP #272. However, there was no available data from eye lens models to support this relationship.
MIE#1686→ KE#185: Deposition of energy → Increase, Mutations | High This KER has been assessed as part of other AOPs, as described in the overall assessment of AOP #272. However, there was no available data from eye lens models to support this relationship.

Known modulating factors:
Modulating Factor | Influence or Outcome | KER(s) Involved
Antioxidant levels | Adding or withholding antioxidants will decrease or increase the level of oxidative stress, respectively. Increased oxidative stress leads to a higher likelihood of cataracts and the reverse is true for lower oxidative stress levels. | Deposition of energy leading to modified proteins Deposition of energy leading to oxidative stress Oxidative stress leading to modified proteins Deposition of energy leading to increase oxidative DNA damage Oxidative stress leading to cataracts
Age | As the age of an organism increases, antioxidant levels are lower and show a greater decrease after radiation, resulting in a compromised radiation defense system. Increased age can also lead to increased chromosomal aberrations. Cataracts are due to an accumulation of small opacities in the lens, therefore as an organism ages the various opacities begin to add up. Younger lenses also show better recovery after oxidative stress, possibly due to higher levels of thioltransferase and thioredoxin and increased ability to upregulate appropriate gene expression. These factors combine to cause an increased risk of cataracts. Conversely, younger organisms display increased sensitivity to radiation and therefore increased risk of cataracts compared to adults between the ages of 20 and 50. Therefore, both younger and older organisms can be at a greater risk of cataracts compared to adults. | Deposition of energy leading to modified proteins Deposition of energy leading to oxidative stress Oxidative stress leading to increase DNA strand breaks Deposition of energy leading to cataracts Modified proteins leading to cataracts Oxidative stress leading to cataracts
Oxygen concentration | Higher oxygen concentrations increase sensitivity to ROS and therefore, increase the likelihood of cataracts. Similarly, cells in an anoxic environment will rejoin DNA breaks more quickly than those in a toxic environment, therefore reducing the risk of cataracts. | Deposition of energy leading to oxidative stress Increase DNA strand break leading to inadequate DNA repair Oxidative stress leading to cataracts
Increased LET | As the LET of the stressor increases, the amount of misrepaired and unrejoined DSBs also increases. One possible explanation is that, due to the clustered damage, DSB free ends are closer together with higher LET radiation, making it easier for misrepair to occur. Furthermore, higher LET stressors produce more complex, clustered breaks which increases repair difficulty. At very high LET values (over 10 000 keV/um), no significant DNA repair is detected, which can lead to an increased risk of cataracts. | Increase DNA strand break leading to inadequate DNA repair

Quantitative considerations:
Quantitative understanding of the KERs in this AOP was rated as low. While certain KERs, such as MIE to AO, are well understood quantitatively with the literature, the understanding of other KERs is limited. For example, the quantitative understanding regarding the amount of DNA strand breaks and oxidative DNA lesions that would exceed cellular repair capacities to predict downstream effects require further investigation. Furthermore, studies often examined different endpoints at various time-points, using different stressors, doses, dose-rates, and models within each KER, causing difficulty in accurately comparing studies and deriving a quantitative understanding of the relationship, including precisely predicting the downstream KEs from the upstream KEs. As such, the areas with low quantitative understanding could be the focus of future experimental work using a more co-ordinated approach to experimental design, data collection and analysis. This would allow for more informative quantitative data that could be combined to understand the quantitative concordance of direct relationships and better support risk modeling and understanding of minimal risk dose estimates.
Review of the Quantitative Understanding for each KER | Defining Question | High | Moderate | Low
To what extent can a change in KEdownstream be predicted from KEupstream? With what precision can the uncertainty in the prediction of KEdownstream be quantified? To what extent are the known modulating factors of feedback mechanisms accounted for? To what extent can the relationships described be reliably generalized across the applicability domain of the KER? | Change in KEdownstream can be precisely predicted based on a relevant measure of KEupstream; uncertainty in the quantitative prediction can be precisely estimated from the variability in the relevant KEupstream measure. Known modulating factors and feedback/feedforward mechanisms are accounted for in the quantitative description. Evidence that the quantitative relationship between the KEs generalizes across the relevant applicability domain of the KER. | Change in KEdownstream can be precisely predicted based on a relevant measure of KEupstream; uncertainty in the quantitative prediction is influenced by factors other than the variability in the relevant KEupstream measure. Quantitative description does not account for all known modulating factors and/or known feedback/feedforward mechanisms. The quantitative relationship has only been demonstrated for a subset of the overall applicability domain of the KER. | Only a qualitative or semi-quantitative prediction of the change in KEdown can be determined from a measure of KEup. Known modulating factors and feedback/feedforward mechanisms are not accounted for. Quantitative relationship has only been demonstrated for a narrow subset of the overall applicability domain of the KER.
MIE#1686→ KE#1635: Deposition of energy → Increase DNA strand breaks | High The vast majority of studies examining energy deposition and incidence of DSBs suggest a positive, linear relationship between these two events. Predicting the exact number of DSBs from the deposition of energy, however, appears to be highly dependent on the biological model, the type of radiation and the radiation dose range, as evidenced by the differing calculated DSB rates across studies.
MIE#1686→ KE#2081: Deposition of Energy → Modified Proteins | Moderate There is a large amount of quantitative evidence supporting an increased amount of modified proteins following the deposition of energy; however, no trend emerged that could reliably predict the changes. There is a large variety of protein alterations that are possible and measurable. This makes finding connections between studies difficult, especially due to the wide range of doses used with inconsistencies as to the minimum dose needed to see effect.
MIE#1686→ KE#1392: Deposition of Energy → Oxidative Stress | High There is a large body of evidence supporting a quantitative understanding of the change in the deposition of energy needed to produce a change in the level of elements of oxidative stress. Oxidative stress can be represented by several different endpoints, including catalase, glutathione (GSH), superoxide dismutase, glutathione peroxidase (GSH-Px), malondialdehyde (MDA), and ROS levels. Measurements have also been made over a large range of doses and dose rates
KE#1392→ KE#1634: Oxidative Stress →Increase Oxidative DNA Damage | Low There are a small number of studies that provide quantitative evidence for this KER.
KE#1392→ KE#1635: Oxidative Stress → Increase, DNA Strand Breaks | Low There is a considerable amount of evidence supporting dose concordance for an increased amount of DNA strand breaks following exposure to increased oxidative stress, however no trend has emerged that could reliably predict the changes. Measurements of oxidative stress are quite varied across studies. There is a clear association between the two events, positive changes in oxidative stress indicators increase DSB.
KE#1392→ KE#2081: Oxidative Stress → Modified Proteins | Low There is a moderate amount of quantitative evidence supporting an increased the number of modified proteins following exposure to increased oxidative stress; however, no trend has emerged that could reliably predict the changes.
KE#1634→ KE#155: Increase, Oxidative DNA Damage → Inadequate DNA Repair | Low This KER has been assessed as part of other AOPs, as described in the overall assessment of AOP #296. However, there was no available data from eye lens models to support this relationship.
KE#1635→ KE#155: Increase DNA strand breaks → Inadequate DNA repair | Moderate According to studies examining DSBs and DNA repair after exposure to radiation, a positive linear relationship between DSBs and radiation dose has been observed, and a linear-quadratic relationship between the number of misrejoined DSBs and radiation dose which varied according to LET and dose-rate of the radiation. Overall, 1 Gy of radiation may induce between 35 and 70 DSBs, with 10 - 15% being misrepaired at 10 Gy and 50 - 60% being misrepaired at 80 Gy. This KER has been assessed as part of other AOPs, as described in the overall assessment of AOP #272.
KE#155→ KE#185: Inadequate DNA Repair → Increase, Mutations | Moderate This KER has been assessed as part of other AOPs, as described in the overall assessment of AOP #272. However, there was no available data from eye lens models to support this relationship.
KE#155→ KE#1636: Inadequate DNA Repair → Increase, Chromosomal Aberrations | Low This KER has been assessed as part of other AOPs, as described in the overall assessment of AOP #296. However, there was no available data from eye lens models to support this relationship.
MIE#1686→ KE#1634: Deposition of energy → Increase oxidative DNA damage | Moderate There is a moderate amount of quantitative understanding for this KER. The majority of the data investigates different indicators of oxidative DNA damage, namely 8-OH-DG, 8-OH G, cyclobutane pyrimidine dimers, and multiple chromophores such as NADH.
MIE#1686→ KE#1636: Deposition of energy → Increase chromosomal aberrations | High Most studies indicate a positive, linear-quadratic relationship between the deposition of energy by ionizing radiation and the frequency of chromosomal aberrations. Equations describing this relationship were provided in a number of studies. In terms of time scale predictions, this may still be difficult owing to the often-lengthy cell cultures required to assess chromosomal aberrations post-irradiation, as well as the potential inapplicability of long-term cultures in predicting events in vivo.
MIE#1686→ KE#870: Deposition of Energy → Increase, Cell Proliferation | Moderate There is a large amount of quantitative evidence supporting an increased amount of cell proliferation following the deposition of energy, however no trend can reliably predict the changes.
MIE#1686→ KE#2083: Deposition of Energy → Cataracts | High The levels of cataract prevalence and severity generally can be predicted quantitatively from the level of radiation exposure. Many studies show that cataract development is dose dependent. The prediction of cataract development can be made more reliably with higher-dose exposures than with lower-dose exposures. Low-dose exposures typically show long lag periods for the onset of cataractogenesis, that coupled with the short observation periods frequently used make the prediction of cataract severity or prevalence less reliable. There are many known modulating factors that influence cataract development such as quality and dose of the radiation, gender, age at exposure, and genetic predispositions. These factors all affect the onset timing, prevalence, and severity of cataract development. Radiation-induced cataracts have been observed consistently across several mammalian species.
KE#2081→ KE#2083: Modified Proteins → Cataracts | Low There is limited quantitative understanding of increased lens opacity/cataracts from protein alteration. Age is a known modulator of this relationship; protein aggregation increases naturally as the individual ages.
KE#155→ KE#2083: Inadequate DNA Repair → Cataracts | Low There is limited quantitative evidence supporting the development of cataracts following inadequate DNA repair, and as such, there is not enough information to observe a trend that could reliably predict the changes.
KE#1392→ KE#2083: Oxidative stress → Cataracts | Low There is limited quantitative understanding for this KER. Most of the data has been obtained using H2O2 to induce oxidative stress, and cataracts are assessed indirectly.
KE#870→ KE#2083: Cell Proliferation → Cataracts | Low The quantitative understanding of this KER is weak. There is no confident empirical evidence to accurately demonstrate a dependant relationship between the two events.
KE#1634→ KE#1635: Increase, Oxidative DNA Damage → Increase, DNA Strand Breaks | Low This KER has been assessed as part of other AOPs, as described in the overall assessment of AOP #296. However, there was no available data from eye lens models to support this relationship.
KE#1636 → KE#870: Increase, chromosomal aberrations → Increase, Cell Proliferation | Low This KER has been assessed as part of other AOPs, as described in the overall assessment of AOP #272. However, there was no available data from eye lens models to support this relationship.
KE#185 → KE#870: Increase, Mutations → Increase, Cell Proliferation | Low This KER has been assessed as part of other AOPs, as described in the overall assessment of AOP #272. However, there was no available data from eye lens models to support this relationship.
MIE#1686→ KE#185: Deposition of energy → Increase, Mutations | High This KER has been assessed as part of other AOPs, as described in the overall assessment of AOP #272. However, there was no available data from eye lens models to support this relationship.

Potential applications:
As the International Commission on Radiological Protection works to review literature on health effects from radiation exposure, the collected knowledge presented in this AOP will provide a structured approach to guide future recommendations. With better designed experiments that cross biological levels of organization, more informative quantitative data will be generated that can then inform risk assessment strategies. A stronger evidence base can provide better justification to support guidelines and standards for future space missions and settings related to occupational, environmental, and medical exposures, where cataracts are of concern.

References:
Abdelkawi, S., M. Abo-Elmagd and H. Soliman. (2008), “Development of cataract and corneal opacity in mice due to radon exposure”, Radiation Effects and Defects in Solids, Vol.163/7, Taylor & Francis, Oxfordshire, https://doi.org/10.1080/10420150701249603.
Ahmadi, M. et al. (2022), “Early responses to low-dose ionizing radiation in cellular lens epithelial models”, Radiation Research, Vol. 197/1, Radiation Research Society, United States, https://doi.org/10.1667/RADE-20-00284.1
Ainsbury, E. A. et al. (2016), “Ionizing radiation induced cataracts: recent biological and mechanistic developments and perspectives for future research”, Mutation research. Reviews in mutation research, Vol. 770, Elsevier B.V., https://doi.org/10.1016/j.mrrev.2016.07.010
Anbaraki, A. et al. (2016), “Preventive role of lens antioxidant defense mechanism against riboflavin-mediated sunlight damaging of lens crystallin”, International Journal of Biological Macromolecules, Vol.91, Elsevier, Amsterdam, https://doi.org/10.1016/j.ijbiomac.2016.06.047.
Bahia, S. et al. (2018), “Oxidative and nitrative stress-related changes in human lens epithelial cells following exposure to X-rays”, International journal of radiation biology, Vol. 94/4, England, https://doi.org/10.1080/09553002.2018.1439194
Bains, S. K. et al. (2019), “Effects of ionizing radiation on telomere length and telomerase activity in cultured human lens epithelium cells”, International journal of radiation biology, Vol. 95/1, Taylor & Francis, Abingdon, https://doi.org/10.1080/09553002.2018.1466066
Barnard, S. et al. (2021), “Lens epithelial cell proliferation in response to ionizing radiation”, Radiation Research, Vol. 197/1, Radiation Research Society, https://doi.org/10.1667/RADE-20-00294.1
Barnard, S. G. R. et al. (2019), “Inverse dose-rate effect of ionising radiation on residual 53BP1 foci in the eye lens”, Scientific Reports, Vol. 9/1, Nature Publishing Group, England, https://doi.org/10.1038/s41598-019-46893-3
Bignold, L.P. (2009), "Mechanisms of clastogen-induced chromosomal aberrations : A critical review and description of a model based on failures of tethering of DNA strand ends to strand-breaking enzymes.", Mutation Research, Vol. 681/2-3, Elsevier, Amsterdam https://doi.org/10.1016/j.mrrev.2008.11.004.
Brenerman, B., J. Illuzzi, and D. Wilson III (2014), “Base excision repair capacity in informing healthspan”, Carcinogenesis, Vol. 35/12, Oxford Academic, https://doi.org/10.1093/carcin/bgu225.
Brooks, A. L., Hoel, D. G., Preston, R. J. (2016), “The role of dose rate in radiation cancer risk: evaluating the effect of dose rate at the molecular, cellular and tissue levels using key events in critical pathways following exposure to low LET radiation.” International journal of radiation biology, Vol. 92/8, Informa, London, https://doi.org/10.1080/09553002.2016.118630
Cabrera, M. and R. Chihuailaf. (2011), “Antioxidants and the integrity of ocular tissues”, Veterinary Medicine International, Vol. 2011, Hindawi Limited, London, https://doi.org/10.4061/2011/905153.
Cannan, W. and D. Pederson. (2016), “Mechanisms and consequences of double-strand DNA break formation in chromatin”, Journal of Cell Physiology, Vol.231/1, Wiley, Hoboken, https://doi.org/10.1002/jcp.25048.
Ceccaldi, R., Rondinelli B., D’Andrea A. D. (2016), “Repair Pathway Choices and Consequences at the Double-Strand Break.” Trends in cell biology, Vol. 26/1, Elsevier, Amsterdam, https://doi.org/10.1016/j.tcb.2015.07.009
Cencer, C. et al. (2018), “PARP-1/PAR Activity in Cultured Human Lens Epithelial Cells Exposed to Two Levels of UVB Light”, Photochemistry and Photobiology, Vol.94/1, Wiley-Blackwell, Hoboken, https://doi.org/10.1111/php.12814.
Chandrasekher, G., & Sailaja, D. (2004),. Alterations in lens protein tyrosine phosphorylation and phosphatidylinositol 3-kinase signaling during selenite cataract formation,. Current eye research, Vol.28(2),. https://doi.org/10.1076/ceyr.28.2.135.26232 https://doi.org/10.1076/ceyr.28.2.135.26232
Chylack, L.T. Jr et al. (2012), “NASCA Report 2: Longitudinal Study of Relationship of Exposure to Space Radiation and Risk of Lens Opacity”, Radiation Research, Vol.178/1, Radiation Research Society, Indianapolis, htps://doi.org/10.1667/RR2876.1.
Collins, A. R. (2014), “Measuring oxidative damage to DNA and its repair with the comet assay”, Biochimica et biophysica acta. General subjects, Vol. 1840/2, Elsevier, Amsterdam, https://doi.org/10.1016/j.bbagen.2013.04.022
Cucinotta, F.A. et al. (2001), “Space Radiation and Cataracts in Astronauts”, Radiation Research, Vol.156/5 Pt 1, Radiation Research Society, Indianapolis, https://doi.org/10.1667/0033-7587(2001)156[0460:SRACIA]2.0.CO;2.
Dalke, C. et al. (2018), “Lifetime study in mice after acute low-dose ionizing radiation: a multifactorial study with special focus on cataract risk”, Radiation and environmental biophysics, Vol. 57/2, Springer Berlin Heidelberg, Berling/Heidelberg, https://doi.org/10.1007/s00411-017-0728-z.
de Jager, T. L., A. E. Cockrell, S. S. Du Plessis (2017), “Ultraviolet Light Induced Generation of Reactive Oxygen Species”, in: Ultraviolet Light in Human Health, Diseases and Environment, vol 996. Springer Cham, https://doi.org/10.1007/978-3-319-56017-5_2.
De Stefano, I. et al. (2021), “Contribution of genetic background to the radiation risk for cancer and non-cancer diseases in Ptch1+/- mice”, Radiation Research, Vol. 197/1, Radiation Research Society, https://doi.org/10.1667/RADE-20-00247.1
Domijan, A., Zeljezic, D., Kopjar, D., Peraica, M. (2006), “Standard and Fpg-modified comet assay in kidney cells of ochratoxin A- and fumonisin B(1)-treated rats”, Toxciology, Vol. 222/1-2, Elsevier, Amsterdam, https://doi.org/10.1016/j.tox.2006.01.024.
Fochler, C. and H. Durchschlag. (1997), “Investigation of irradiated eye-lens proteins by analytical ultracentrifugation and other techniques”, Progress in Colloid and Polymer Science, Vol.107, Springer, Berlin, https://doi.org/10.1007/BFb0118020.
Georgakilas, A. G et al. (2013), “Induction and repair of clustered DNA lesions: what do we know so far?”, Radiation Research, Vol. 180/1, The Radiation Research Society, United States, https://doi.org/10.1667/RR3041.1.
Gragoudas, E.S. et al. (1995), “Lens Changes after Proton Beam Irradiation for Uveal Melanoma”, American Journal of Ophthalmology, Vol.119/2, Elsevier, Amsterdam, https://doi.org/10.1016/S0002-9394(14)73868-1.
Hamada, N. (2014), “What Are the Intracellular Targets and Intratissue Target Cells for Radiation Effects?”, Radiation Research, Vol.181/1, Radiation Research Society, Indianapolis, https://doi.org/10.1667/RR13505.1.
Hamada, N. (2017), “Ionizing radiation sensitivity of the ocular lens and its dose rate dependence”, International journal of radiation biology, Vol. 93/10, Taylor & Francis, England, https://doi.org/10.1080/09553002.2016.1266407
Hanson, S. et al. (2000), “The major in vivo modifications of the human water-insoluble lens crystallins are disulfide bonds, deamidation, methionine oxidation and backbone cleavage”, Experimental Eye Research, Vol.71/2, Academic Press Inc, Cambridge, https://doi.org/10.1006/EXER.2000.0868.
ICRP (2012), “ICRP Publication #118: ICRP Statement on Tissue Reactions and Early and Late Effects of Radiation in Normal Tissues and Organs - Threshold Doses for Tissue Reactions in a Radiation Protection Context”, Annals of the ICRP, Vol.41/1-2, Elsevier, Amsterdam, https://doi.org/10.1016/j.icrp.2012.02.001.
Iliakis, G., T. Murmann & A. Soni (2015), "Alternative end-joining repair pathways are the ultimate backup for abrogated classical non-homologous end-joining and homologous recombination repair: Implications for the formation of chromosome translocations", Mutation research. Genetic toxicology and environmental mutagenesis, Vol. 793, https://doi.org/10.1016/j.mrgentox.2015.07.001.
Jeggo, P.A. (1998) “DNA breakage and repair”, Advances in genetics, Vol. 38, Elsevier, Amsterdam, https://doi.org/10.1016/s0065-2660(08)60144-3
Joiner, M. and A. van der Kogel (2009), "Basic Clinical Radiobiology", 4th ed., CRC Press, https://doi.org/10.1201/b15450.
Jones, J.A. et al. (2007), “Cataract Formation Mechanisms and Risk in Aviation and Space Crews”, Aviation, Space and Environmental Medicine, Vol.78/4 Suppl, Aerospace Medical Association, A56-66.
Jurja, S. et al. (2014), “Ocular cells and light: harmony or conflict?”, Romanian Journal of Morphology & Embryology, Vol. 55/2, Romanian Academy Publishing House, Bucharest, pp. 257–261.
Karslioǧlu, I. et al. (2005), “Radioprotective effects of melatonin on radiation-induced cataract”, Journal of radiation research, Vol. 46/2, The Japan Radiation Research Society, England, https://doi.org/10.1269/jrr.46.277
Kleiman, N. J. et al. (2007), “Mrad9 and Atm haplinsufficiency enhance spontaneous and X-ray-induced cataractogenesis in mice”, Radiation research, Vol. 168/5, Radiation Research Society, United States, https://doi.org/10.1667/rr1122.1
Kocer, I. et al. (2007), “The effect of L-carnitine in the prevention of ionizing radiation-induced cataracts: A rat model”, Graefe’s Archive for Clinical and Experimental Ophthalmology, Vol. 245/4, Springer, Germany, https://doi.org/10.1007/s00417-005-0097-1
Kozbenko, T. et al. (2022), “Deploying elements of scoping review methods for adverse outcome pathway development: a space travel case example”, International Journal of Radiation Biology, Vol. 98/12, Taylor & Francis, London, https://doi.org/10.1080/09553002.2022.2110306
Kramara, J., B. Osia, and A. Malkova (2018), "Break-Induced Replication: The Where, The Why, and The How", Trends Genet, Vol. 34/7, Elsevier, Amsterdam, https://doi.org/10.1016/j.tig.2018.04.002.
Kubo, E. et al. (2010), “Protein expression profiling of lens epithelial cells from Prdx6-depleted mice and their vulnerability to UV radiation exposure”, American Journal of Physiology, Vol. 298/2, American Physiological Society, Rockville, https://doi.org/10.1152/ajpcell.00336.2009.
Li, Y. et al. (1998), “Response of lens epithelial cells to hydrogen peroxide stress and the protective effect of caloric restriction”, Experimental Cell Research, Vol.239/2, Elsevier, Amsterdam, https://doi.org/10.1006/excr.1997.3870. 
Little, M. P. et al. (2018), “Occupational radiation exposure and risk of cataract incidence in a cohort of US radiologic technologists”, European Journal of Epidemiology, Vol. 33/12, Springer, https://doi.org/10.1007/s10654-018-0435-3.
Liu, H. et al. (2013a), “Sulforaphane can protect lens cells against oxidative stress: Implications for cataract prevention”, Investigative Ophthalmology and Visual Science, Vol.54/8, Association for Research in Vision and Ophthalmology, Rockville, https://doi.org/10.1167/iovs.13-11664. 
Liu B. et al. (2013b). “Computational methods for detecting copy number variations in cancer genome using next generation sequencing: principles and challenges”, Oncotarget. 4(11):1868-81. Doi: 10.18632/oncotarget.1537.
Liu, Y. et al. (2017), “Cataracts”, The Lancet (British edition), Vol. 390/10094, Elsevier Ltd, England, https://doi.org/10.1016/S0140-6736(17)30544-5
Markiewicz, E. et al. (2015), “Nonlinear ionizing radiation-induced changes in eye lens cell proliferation, cyclin D1 expression and lens shape”, Open Biology, Vol.5/4, Royal Society, London, https://doi.org/10.1098/rsob.150011.
McCarron, R. et al. (2022), “Radiation-Induced Lens Opacity and Cataractogenesis: A Lifetime Study Using Mice of Varying Genetic Backgrounds”, Radiation Research, Vol.196, Radiation Research Society, Indianapolis, https://doi.org/10.1667/RADE-20-00266.1.
Menard, T. et al. (1986), “Radioprotection against cataract formation by WR-77913 in gamma-irradiated rats”, International Journal of Radiation Oncology Biology Physics, Vol.12, Elsevier, Amsterdam, https://doi.org/10.1016/0360-3016(86)90199-9.
Mesa, R. and S. Bassnett (2013), “UV-B induced DNA damage and repair in the mouse lens”, Investigative ophthalmology & visual science, Vol. 54/10, the Association for Research in Vision and Ophthalmology, United States, https://doi.org/10.1167/iovs.13-12644
Moreau, K. and J. King. (2012), “Protein misfolding and aggregation in cataract disease and prospects for prevention”, Trends in Molecular Medicine, Vol.18/5, Elsevier Ltd, London, https://doi.org/10.1016/j.molmed.2012.03.005.
Nakashima, E., K. Neriishi and A. Minamoto. (2006), “A Reanalysis of Atomic-Bomb Cataract Data, 2000-2002: A Threshold Analysis”, Health Physics, Vol.90/2, Lippincott Williams & Wilkins, Philadelphia, https://doi.org/10.1097/01.HP.0000175442.03596.63.
National Eye Institute (2022), Cataracts, https://www.nei.nih.gov/learn-about-eye-health/eye-conditions-and-diseases/cataracts (accessed November 29, 2022).
NCRP (2016), “Guidance on radiation dose limits for the lens of the eye”, NCRP Commentary, Vol.26, National Council on Radiation Protection and Measurements Publications, Bethesda.
Nickoloff, J. A., Sharma N., and Taylor L. (2020) “Clustered DNA Double-Strand Breaks: Biological Effects and Relevance to Cancer Radiotherapy.” Genes, Vol. 11/1, MDPI, Basel, https://doi.org/10.3390/genes11010099
Nikitaki, Z. et al. (2016), "Measurement of complex DNA damage induction and repair in human cellular systems after exposure to ionizing radiations of varying linear energy transfer (LET)", Free Radiacal Research, Vol. 50/sup1, Taylor & Francis, London, https://doi.org/10.1080/10715762.2016.1232484.
Pendergrass, W. et al. (2010), “X-ray induced cataract is preceded by LEC loss, and coincident with accumulation of cortical DNA, and ROS; similarities with age-related cataracts”, Molecular Vision, Vol. 16, Emory University, Atlanta, pp. 1496-513.
Perera, D. et al. (2016), "Differential DNA repair underlies mutation hotspots at active promoters in cancer genomes", Nature, Vol. 532/7598, Springer Nature, https://doi.org/10.1038/nature17437.
Pirie, A. and S. M. Drance (1959), “Modification of X-ray damage to the lens by partial shielding”, International Journal of Radiation Biology and Related Studies in Physics, Chemistry and Medicine, Vol. 1/3, Taylor & Francis, London, https://doi.org/10.1080/09553005914550391.
Qin, Z. et al. (2019), “Opacification of lentoid bodies derived from human induced pluripotent stem cells is accelerated by hydrogen peroxide and involves protein aggregation”, Journal of cellular physiology, Vol. 234/12, Wiley Subscriptions, United States, https://doi.org/10.1002/jcp.28943.
Reddy, V. N. et al. (1998), “The effect of aqueous humor ascorbate on ultraviolet-B-induced DNA damage in lens epithelium”, Investigative ophthalmology & visual science, Vol. 39/2, Arvo, pp. 344-350.
Reisz, J. et al. (2014), “Effects of ionizing radiation on biological molecules - mechanisms of damage and emerging methods of detection”, Antioxidants and Redox Signaling, Vol.21(2), Mary Ann Liebert Inc, Larchmont, https://doi.org/10.1089/ars.2013.5489.
Schipler, A. & G. Iliakis (2013), "DNA double-strand – break complexity levels and their possible contributions to the probability for error-prone processing and repair pathway choice.", Nucleic Acids Research, Vol. 41/165, http://doi.org/10.1093/nar/gkt556.
Shah, A. et al. (2018), “Defective Base Excision Repair of Oxidative DNA Damage in Vascular Smooth Muscle Cells Promotes Atherosclerosis”, Circulation, Vol. 138/14, https://doi.org/10.1161/CIRCULATIONAHA.117.033249.
Sishc, B.J. & A.J. Davis (2017), "The Role of the Core Non-Homologous End Joining Factors in Carcinogenesis and Cancer.", Cancers, Vol. 9/7, Basel, http://doi.org/10.3390/cancers9070081.
Smith, A. J. O. et al. (2016), “PARP-1 inhibition influences the oxidative stress response of the human lens”, Redox biology, Vol. 8/C, Elsevier, Netherlands, https://doi.org/10.1016/j.redox.2016.03.003.
Soloviev, A. I. and I.V. Kizub (2019), “Mechanisms of vascular dysfunction evoked by ionizing radiation and possible targets for its pharmacological correction”, Biochemical pharmacology, Vol. 159, Elsevier, Amsterdam, https://doi.org/10.1016/j.bcp.2018.11.019.
Spector, A. et al. (1997), “Microperoxidases catalytically degrade reactive oxygen species and may be anti-cataract agents”, Experimental Eye Research, Vol.65/4, Academic Press Inc, Cambridge, https://doi.org/10.1006/exer.1997.0336.
Spector, A. (1995), “Oxidative stress‐induced cataract: mechanism of action”, The FASEB Journal, Vol.9/12, Federation of American Societies for Experimental Biology, Bethesda, https://doi.org/10.1096/fasebj.9.12.7672510. 
Stohs, S. (1995), “The role of free radicals in toxicity and disease”, Journal of Basic and Clinical Physiology and Pharmacology, Vol. 6/3-4, Walter de Gruyter GmbH, Berlin, pp. 205-228.
Tangvarasittichai, O and S. Tangvarasittichai (2019), “Oxidative stress, ocular disease, and diabetes retinopathy”, Current Pharmaceutical Design, Vol. 24/40, Bentham Science Publishers, https://doi.org/10.2174/1381612825666190115121531.
Tian, Y. et al. (2017), “The Impact of Oxidative Stress on the Bone System in Response to the Space Special Environment”, International Journal of Molecular Sciences, Vol. 18/10, Multidisciplinary Digital Publishing Institute, Basel, https://doi.org/10.3390/ijms18102132.
Tsao, D. et al. (2007), “Induction and processing of oxidative clustered DNA lesions in 56Fe-ion-irradiated human monocytes”, Radiation Research, Vol.168/1, United States, https://doi.org/10.1667/RR0865.1
Tuieng, R. J., Cartmell, S. H., Kirwan, C. C., & Sherratt, M. J. (2021). The Effects of Ionising and Non-Ionising Electromagnetic Radiation on Extracellular Matrix Proteins, Cells, Vol. 10(11), MDPI, Basel, https://doi.org/10.3390/cells10113041
Udroiu, I. et al. (2020), “DNA damage in lens epithelial cells exposed to occupationally-relevant X-ray doses and role in cataract formation”, Scientific reports, Vol. 10/1, Nature Research, Berlin, https://doi.org/10.1038/s41598-020-78383-2
Uwineza, A. et al. (2019), “Cataractogenic load – A concept to study the contribution of ionizing radiation to accelerated aging in the eye lens”, Mutation Research - Reviews in Mutation Research, Vol.779, Elsevier, Amsterdam, https://doi.org/10.1016/j.mrrev.2019.02.004.
van Kuijk, F. J. (1991), “Effects of ultraviolet light on the eye: role of protective glasses”, Environmental health perspectives, Vol. 96, National Institute of Environmental Health Sciences, Unites States, https://doi.org/10.1289/ehp.9196177.
Varma, S. D., S. Kovtun and K. R. Hegde (2011), “Role of ultraviolet irradiation and oxidative stress in cataract formation – medical prevention by nutritional antioxidants and metabolic agonists”, Eye & contact lens, Vol. 37/4, Lippincott Willians & Wilkins Inc, United States, https://doi.org/10.1097/ICL.0b013e31821ec4f2.
Venkatesulu, B. P. et al. (2018), “Radiation-Induced Endothelial Vascular Injury: A Review of Possible Mechanisms”, JACC: Basic to Translational Science, Vol. 3/4, Elsevier, Amsterdam, https://doi.org/10.1016/j.jacbts.2018.01.014.
Wang, H. et al. (2019), “Radiation-induced heart disease: a review of classification, mechanism and prevention”, International Journal of Biological Sciences, Vol. 15/10, Ivyspring International Publisher, Sydney, https://doi.org/10.7150/ijbs.35460.
Wang, Z. et al. (2020). MDM2 phosphorylation mediates H2O2-induced lens epithelial cells apoptosis and age-related cataract,. Biochemical and biophysical research communications, Vol. (1), . https://doi.org/10.1016/j.bbrc.2020.05.060
Wilhelm, T. et al. (2014), "Spontaneous slow replication fork progression elicits mitosis alterations in homologous recombination-deficient mammalian cells.", Proceedings of the National Academy of Sciences of the United States of America, Vol. 111/2, https://doi.org/10.1073/pnas.1311520111.
Worgul, B. V et al. (2002), “Atm heterozygous mice are more sensitive to radiation-induced cataracts than are their wild-type counterparts,” Proceedings of the National Academy of Sciences, Vol. 99/15, National Academy of Sciences, https://doi.org/10.1073/pnas.162349699.
Worgul, B. V. et al. (1993), “Accelerated heavy particles and the lens VII: The cataractogenic potential of 450 MeV/amu iron ions”, Investigative Ophthalmology and Visual Science, Vol. 34/1, pp. 184–193.
Worgul, B. V. et al. (2007), “Cataracts among Chernobyl Clean-up Workers: Implications Regarding Permissible Eye Exposures”, Radiation Research, Vol.167/2, Radiation Research Society, Indianapolis, https://doi.org/10.1667/RR0298.1.
Zigman, S. et al. (1975), “The response of mouse ocular tissues to continuous near-UV light exposure”, Investigative Ophthalmology, Vol.14/September, Association for Research in Vision and Ophthalmology, Rockville, pp.710-713.
Zigman, S. et al. (1995), “Damage to cultured lens epithelial cells of squirrels and rabbits by UV-A (99.9%) plus UV-B (0.1%) radiation and alpha tocopherol protection”, Molecular and cellular biochemistry, Vol. 143, Springer, London, https://doi.org/10.1007/BF00925924
Zigman, S. et al. (2000), “Effects of intermittent UVA exposure on cultured lens epithelial cells”, Current Eye Research, Vol. 20/2, Informa UK Limited, London, https://doi.org/10.1076/0271-3683(200002)2021-DFT095